Cst8 (MGI:MGI:107161)
GO-CAM causal activity model. Organism: Mus musculus.

Other statements:
- Cst8 (located in cell surface (part of caput epididymis)) [direct assay: PMID 7619504]
- Cst8 (located in cytoplasm (part of caput epididymis)) [direct assay: PMID 7619504]
- Cst8 (located in extracellular region (part of caput epididymis)) [direct assay: PMID 7619504]